# Glycosyltransferase 14
Organism: Homo sapiens
Source: UniProt family, family

Members (7):
- GCNT1, GCNT2, GCNT3, GCNT4, GCNT7, XYLT1, XYLT2